# PKC group

Organism: Gallus gallus
Source: Phospho.ELM

Substrates and sites (9):
- LDHA (lactate dehydrogenase A): S2 MSLKDHLIHNVH; PMID 1956339
- CNN1 (calponin 1): T184 ASQQGMTAYGTRRHLYDPKLG; PMID 8454594
- DES (desmin): S12 QSYSSSQRVSSYRRTFGGGTS; S38 ASFGSRGSGSSVTSRVYQVSR; S56 VSRTSAVPTLSTFRTTRVTPL; PMID 2494168
- MYH9 (myosin, heavy chain 9, non-muscle): S1915 TADAMNREVSSLKSKLRRGDL; PMID 1899200
- P15340: S54 SVGGRRRRYGSRRRRRRRY; PMID 3157599
- MARCKS (myristoylated alanine rich protein kinase C substrate): S124 ETPKKKKKRFSFKKSFKLSGF; S128 KKKKRFSFKKSFKLSGFSFKK; S132 RFSFKKSFKLSGFSFKKNKKE; S135 FKKSFKLSGFSFKKNKKEAGE; PMID 2473066
- MYL9 (myosin, light chain 9, regulatory): S2 MSSKRAKAKTTK; S3 MSSKRAKAKTTKK; T10 MSSKRAKAKTTKKRPQRATS; S20 TTKKRPQRATSNVFAMFDQSQ; PMID 8456955, 8089108, 3080987
- SRC (SRC proto-oncogene, non-receptor tyrosine kinase): S12 GSSKSKPKDPSQRRRSLEPPD; PMID 2996780
- ANXA2 (annexin A2): T26 DHSLPPSAYATVKAYSNFDAD; PMID 2143014
